Proposed mechanisms underlying the anti-lymphoma effects of galangin and ACA from galanga
Galangin and 1′-Acetoxychavicol Acetate from Galangal (Alpinia galanga) Suppress Lymphoma Growth via c-Myc Downregulation and Apoptosis Induction. Sirinya Moakmamern, et al. Biology (Basel). 2025 Aug;14(8). PMC12384025, F6

Proposed mechanisms underlying the anti-lymphoma effects of galangin and ACA from galanga. Galangin and ACA exert anti-proliferative and pro-apoptotic effects on Raji and Daudi lymphoma cells through modulation of multiple signaling pathways. Both compounds downregulate c-Myc and p-c-Myc (Ser62), as identified by network analysis implicating PI3K-Akt and MAPK signaling as upstream regulators. These molecular alterations lead to cell cycle arrest—at the S phase in Raji cells, the G0/G1 phase in Daudi cells, and an increase in the sub G1 population in both cell lines–followed by activation of apoptosis-related pathways, including aspace-3 (Casp3)-mediated apoptosis. Collectively, these events contribute to suppression of lymphoma cell growth and induction of programmed cell death
